2-acetyl-1-alkyl-sn-glycero-3-phosphocholine (Homo sapiens): relations recorded in Recon X
These relations were computed from reaction records, so a cited paper may support only one of the underlying steps.

2-acetyl-1-alkyl-sn-glycero-3-phosphocholine is produced from 1-alkyl-sn-glycero-3-phosphocholine; acetyl-CoA(4-).
2-acetyl-1-alkyl-sn-glycero-3-phosphocholine is used to produce 1-alkyl-sn-glycero-3-phosphocholine [PMID 7669037, 8028668, 8675689, 8955149]; acetate [PMID 7669037, 8028668, 8675689, 8955149].